CENPN
Organism: Homo sapiens

Complexes listed under this subunit:
1. CENPN x2 [PDB; PDB:6eqt]
2. CENP-A NAC complex: CENPC, CENPU, CENPT, CENPN, CENPH, CENPM [CORUM, Compleat; PMID 16622419]
3. CENPC, ITGB3BP, CENPW, CENPP, CENPU, CENPQ, CENPL, CENPI, CENPT, CENPN, CENPK, CENPO, CENPH, CENPM [PDB; PDB:7qoo]
4. CENP-H-I complex: ITGB3BP, CENPP, CENPU, CENPQ, CENPL, CENPI, CENPN, CENPK, CENPO, CENPH, CENPM [CORUM, KEGG-MEDICUS, PDB; PMID 16622420; PDB:7r5v, PDB:7pkn]